Pathway figure: Mnk Kinases in Cytokine Signaling and Regulation of Cytokine Responses
Paper: Mnk Kinases in Cytokine Signaling and Regulation of Cytokine Responses. Sonali Joshi, et al. Biomol Concepts. ;3(2):127-139. PMC3662029, Figure 1

Caption: Macrophage stimulation by various TLR agonists results in the release of pro-inflammatory cytokines, whose expression which can be blocked by the Mnk kinase inhibitor. Inhibition of the Mnk kinases also attenuates IL-1β and IL-8 secretion in response to treatment with Shiga toxin.
